Curated chemical-gene interactions, Comparative Toxicogenomics Database
Organism: Mus musculus

The compound results in increased expression of mRNA:
- Bak1, Bax (PMID 31345089)

The compound results in increased secretion of protein:
- Cycs (PMID 31345089)
- Prl (PMID 20950447)

The compound affects the localization of protein:
- Esr1, Esr2 (PMID 20950447)

The compound results in increased phosphorylation of protein:
- Bad (PMID 31345089)

The compound results in decreased expression of mRNA:
- Bcl2 (PMID 31345089)

The compound results in increased cleavage of protein:
- Casp3 (PMID 31345089)

The compound binds to protein:
- Esr1 (PMID 19913605)

Interactions in context:
- the compound inhibits the reaction [Lipopolysaccharides results in increased expression of IFNB1 mRNA] (PMID 18177342)
- the compound inhibits the reaction [Estradiol results in increased phosphorylation of MAPK1 protein] (PMID 20950447)
- the compound inhibits the reaction [Estriol results in increased phosphorylation of MAPK1 protein] (PMID 20950447)
- the compound inhibits the reaction [Estrone results in increased phosphorylation of MAPK1 protein] (PMID 20950447)
- the compound inhibits the reaction [Estradiol results in increased phosphorylation of MAPK3 protein] (PMID 20950447)
- the compound inhibits the reaction [Estriol results in increased phosphorylation of MAPK3 protein] (PMID 20950447)
- the compound inhibits the reaction [Estrone results in increased phosphorylation of MAPK3 protein] (PMID 20950447)
- the compound inhibits the reaction [Lipopolysaccharides results in increased activity of NFKB1 protein] (PMID 17015962)
- the compound affects the reaction [Estriol results in increased secretion of PRL protein] (PMID 20950447)
- the compound affects the reaction [Estrone results in increased secretion of PRL protein] (PMID 20950447)
- the compound inhibits the reaction [Estradiol results in increased secretion of PRL protein] (PMID 20950447)

Effects on cell and tissue processes:
- the compound results in increased apoptotic process, in Testis, Cell Line (PMID 31345089)

Compound: 4-octylphenol (MeSH C080417)
